Reaction: O2 + Reduced acceptor + Ecdysone <-> H2O + Acceptor + 20-Hydroxyecdysone (SABIO-RK)
Pathways: Insect hormone biosynthesis
KEGG Reaction: R02374